Coordinated PLD activity that matches substrate output to adhesion progression
The Molecular Basis of Leukocyte Adhesion Involving Phosphatidic Acid and Phospholipase D. Francis Speranza, et al. J Biol Chem. 2014 Oct 17;289(42):28885-28897. PMC4200248, FIGURE 7

Coordinated PLD activity that matches substrate output to adhesion progression. The key events are as follows. a, adhesion of macrophages to collagen-covered plates activates both PLD1 and PLD2; in turn, these phospholipases regulate adhesion in a spatio-temporal way, leading to a prolonged and sustained cellular function. b, nascent adhesion (at ∼5 min) and established (at ∼15 min) adhesions were enhanced by PLD1 and PLD2, respectively. c, phosphatidic acid, a lipid second messenger, bound specifically to the Arp2/3 component Arp3. d, PA-Arp3 binding led to activation of Arp and subsequent actin polymerization and cell adhesion both in vitro and in vivo. PLD1 activation upon adhesion of macrophages onto collagen-coated surface results in PA synthesis, which directly binds and activates Arp3 and subsequent actin polymerization. PLD2 is activated at slightly later times, albeit in a prolonged manner that sustains adhesion and membrane ruffle formation. We conclude that the initial activation of PLD by collagen occurs as a result of nascent adhesion, and then a PA-Arp3-actin pathway increases focal adhesion in mature or established adhesions.
